# Phosphatidylinositol bisphosphate

SwissLipids class SLM:000477287.
Abbreviation: PIP2
Parent class: Glycerophosphoinositolbisphosphates
Formula: C11H14O19P3R2
ChEBI: CHEBI:83191
Subclasses: 1,2-diacyl-sn-glycero-3-phospho-1D-myo-inositol-3,5-bisphosphate; 1,2-diacyl-sn-glycero-3-phospho-1D-myo-inositol-4,5-bisphosphate; 1,2-diacyl-sn-glycero-3-phospho-1D-myo-inositol-3,4-bisphosphate
Lipid structures in the class: 6556